CLCF1: pathway-derived functional interactions
Reactome functional interaction network. Organism: Homo sapiens.

CLCF1 is acted on by [expression control] POU2F1, RAD21, SP1, SPI1.
CLCF1 is functionally linked, without direction, to [same complex, shared input] CNTFR, CRLF1, IL6ST, JAK1, JAK2, LIFR.